Organism: Homo sapiens
Source: UniProt tissue, tissue

Members (4):
- CEP55, FGF17, FRMD7, PROX1

Category: Embryonic brain